Enzymes (part 9 of 31)
KEGG BRITE hierarchy ko01000

[2. Transferases]
  2.1.1 Methyltransferases
    2.1.1.1 nicotinamide N-methyltransferase
      K00541 NNMT; nicotinamide N-methyltransferase [EC:2.1.1.1]
    2.1.1.2 guanidinoacetate N-methyltransferase
      K00542 GAMT; guanidinoacetate N-methyltransferase [EC:2.1.1.2]
    2.1.1.3 thetin---homocysteine S-methyltransferase
    2.1.1.4 acetylserotonin O-methyltransferase
      K00543 ASMT; acetylserotonin O-methyltransferase [EC:2.1.1.4]
      K13066 COMT; caffeic acid 3-O-methyltransferase / acetylserotonin O-methyltransferase / flavone 3'-O-methyltransferase [EC:2.1.1.68 2.1.1.4 2.1.1.42]
      K22588 ASMT; acetylserotonin O-methyltransferase, plant [EC:2.1.1.4]
      K29202 MTS1; acetylserotonin O-methyltransferase [EC:2.1.1.4]
    2.1.1.5 betaine---homocysteine S-methyltransferase
      K00544 BHMT; betaine-homocysteine S-methyltransferase [EC:2.1.1.5]
    2.1.1.6 catechol O-methyltransferase
      K00545 COMT, TOMT; catechol O-methyltransferase [EC:2.1.1.6]
    2.1.1.7 nicotinate N-methyltransferase
      K28670 NANMT; nicotinate N-methyltransferase [EC:2.1.1.7]
    2.1.1.8 histamine N-methyltransferase
      K00546 HNMT; histamine N-methyltransferase [EC:2.1.1.8]
    2.1.1.9 thiol S-methyltransferase
      K28672 METTL7, TMT1; thiol S-methyltransferase [EC:2.1.1.9]
    2.1.1.10 homocysteine S-methyltransferase
      K00547 mmuM, BHMT2; homocysteine S-methyltransferase [EC:2.1.1.10]
    2.1.1.11 magnesium protoporphyrin IX methyltransferase
      K03428 bchM, chlM; magnesium-protoporphyrin O-methyltransferase [EC:2.1.1.11]
    2.1.1.12 methionine S-methyltransferase
      K08247 E2.1.1.12; methionine S-methyltransferase [EC:2.1.1.12]
      K28064 mmtN; methionine S-methyltransferase [EC:2.1.1.12]
    2.1.1.13 methionine synthase
      K00548 metH, MTR; 5-methyltetrahydrofolate--homocysteine methyltransferase [EC:2.1.1.13]
      K24042 yitJ; methionine synthase / methylenetetrahydrofolate reductase (NADH) [EC:2.1.1.13 1.5.1.54]
    2.1.1.14 5-methyltetrahydropteroyltriglutamate---homocysteine S-methyltransferase
      K00549 metE; 5-methyltetrahydropteroyltriglutamate--homocysteine methyltransferase [EC:2.1.1.14]
    2.1.1.15 fatty-acid O-methyltransferase
      K22545 mtf2; fatty-acid O-methyltransferase [EC:2.1.1.15]
    2.1.1.16 methylene-fatty-acyl-phospholipid synthase
    2.1.1.17 phosphatidylethanolamine N-methyltransferase
      K00551 PEMT; phosphatidylethanolamine/phosphatidyl-N-methylethanolamine N-methyltransferase [EC:2.1.1.17 2.1.1.71]
      K00570 pmtA; phosphatidylethanolamine/phosphatidyl-N-methylethanolamine N-methyltransferase [EC:2.1.1.17 2.1.1.71]
      K16369 CHO2; phosphatidylethanolamine N-methyltransferase [EC:2.1.1.17]
    2.1.1.18 polysaccharide O-methyltransferase
    2.1.1.19 trimethylsulfonium---tetrahydrofolate N-methyltransferase
    2.1.1.20 glycine N-methyltransferase
      K00552 GNMT; glycine N-methyltransferase [EC:2.1.1.20]
    2.1.1.21 methylamine---glutamate N-methyltransferase
      K22081 mgsA; methylamine---glutamate N-methyltransferase subunit A [EC:2.1.1.21]
      K22082 mgsB; methylamine---glutamate N-methyltransferase subunit B [EC:2.1.1.21]
      K22083 mgsC; methylamine---glutamate N-methyltransferase subunit C [EC:2.1.1.21]
    2.1.1.22 carnosine N-methyltransferase
      K19787 CARNMT1; carnosine N-methyltransferase [EC:2.1.1.22]
      K22437 E2.1.1.22; carnosine N-methyltransferase [EC:2.1.1.22]
    2.1.1.25 phenol O-methyltransferase
    2.1.1.26 iodophenol O-methyltransferase
    2.1.1.27 tyramine N-methyltransferase
      K29213 NMT; tyramine/mescaline N-methyltransferase [EC:2.1.1.27 2.1.1.-]
    2.1.1.28 phenylethanolamine N-methyltransferase
      K00553 PNMT; phenylethanolamine N-methyltransferase [EC:2.1.1.28]
    2.1.1.33 tRNA (guanine46-N7)-methyltransferase
      K03439 trmB, METTL1, TRM8; tRNA (guanine-N7-)-methyltransferase [EC:2.1.1.33]
    2.1.1.34 tRNA (guanosine18-2'-O)-methyltransferase
      K00556 trmH; tRNA (guanosine-2'-O-)-methyltransferase [EC:2.1.1.34]
      K15333 TRM3, TARBP1; tRNA guanosine-2'-O-methyltransferase [EC:2.1.1.34]
    2.1.1.35 tRNA (uracil54-C5)-methyltransferase
      K00557 trmA; tRNA (uracil-5-)-methyltransferase [EC:2.1.1.35]
      K15331 TRMT2B, TRM2; tRNA (uracil-5-)-methyltransferase [EC:2.1.1.35]
    2.1.1.37 DNA (cytosine-5-)-methyltransferase
      K00558 DNMT1, dcm; DNA (cytosine-5)-methyltransferase 1 [EC:2.1.1.37]
      K17398 DNMT3; DNA (cytosine-5)-methyltransferase 3 [EC:2.1.1.37]
      K26510 FV3-083R; Iridoviridae probable DNA (cytosine-5)-methyltransferase [EC:2.1.1.37]
    2.1.1.38 O-demethylpuromycin O-methyltransferase
      K12635 dmpM; O-demethylpuromycin O-methyltransferase [EC:2.1.1.38]
    2.1.1.39 inositol 3-methyltransferase
    2.1.1.40 inositol 1-methyltransferase
    2.1.1.41 sterol 24-C-methyltransferase
      K00559 SMT1, ERG6; sterol 24-C-methyltransferase [EC:2.1.1.41]
    2.1.1.42 flavone 3'-O-methyltransferase
      K13066 COMT; caffeic acid 3-O-methyltransferase / acetylserotonin O-methyltransferase / flavone 3'-O-methyltransferase [EC:2.1.1.68 2.1.1.4 2.1.1.42]
    2.1.1.44 L-histidine Nalpha-methyltransferase
      K18911 egtD; L-histidine Nalpha-methyltransferase [EC:2.1.1.44]
      K20246 EGT1; L-histidine Nalpha-methyltransferase / hercynylcysteine S-oxide synthase [EC:2.1.1.44 1.21.3.10]
    2.1.1.45 thymidylate synthase
      K00560 thyA, TYMS; thymidylate synthase [EC:2.1.1.45]
      K13998 DHFR-TS; dihydrofolate reductase / thymidylate synthase [EC:1.5.1.3 2.1.1.45]
      K26047 TD; Straboviridae thymidylate synthase [EC:2.1.1.45]
    2.1.1.46 isoflavone 4'-O-methyltransferase
      K13259 HI4OMT; 2,7,4'-trihydroxyisoflavanone 4'-O-methyltransferase / isoflavone 4'-O-methyltransferase [EC:2.1.1.212 2.1.1.46]
    2.1.1.47 indolepyruvate C-methyltransferase
      K22590 ind1; indolepyruvate C-methyltransferase [EC:2.1.1.47]
    2.1.1.49 amine N-methyltransferase
      K00562 INMT, TEMT; methyltransferase [EC:2.1.1.49 2.1.1.96]
    2.1.1.50 loganate O-methyltransferase
      K28464 LAMT; loganate O-methyltransferase [EC:2.1.1.50]
    2.1.1.53 putrescine N-methyltransferase
      K05353 PMT; putrescine N-methyltransferase [EC:2.1.1.53]
    2.1.1.54 deoxycytidylate C-methyltransferase
    2.1.1.56 mRNA (guanine-N7)-methyltransferase
      K00565 RNMT; mRNA (guanine-N7-)-methyltransferase [EC:2.1.1.56]
      K25310 VP3; Rotavirus protein VP3 [EC:3.1.4.- 2.7.7.50 2.1.1.56]
      K25991 D1R; Poxviridae mRNA-capping enzyme catalytic subunit [EC:3.1.3.33 2.7.7.50 2.1.1.56]
      K26429 NP868R; Asfivirus mRNA-capping enzyme [EC:3.1.3.33 2.7.7.50 2.1.1.56]
    2.1.1.57 methyltransferase cap1
      K14589 CMTR1, FTSJD2, MTR1; cap1 methyltransferase [EC:2.1.1.57]
      K21516 PAPS; Poxviridae cap-specific mRNA (nucleoside-2'-O-)-methyltransferase [EC:2.1.1.57]
      K25332 NS5; Flavivirus RNA-directed RNA polymerase NS5 [EC:2.1.1.56. 2.1.1.57 2.7.7.48]
      K26439 ORF69; Alphabaculovirus cap-specific mRNA (nucleoside-2'-O-)-methyltransferase [EC:2.1.1.57]
    2.1.1.59 [cytochrome c]-lysine N-methyltransferase
      K18804 CTM1; [cytochrome c]-lysine N-methyltransferase [EC:2.1.1.59]
    2.1.1.60 calmodulin-lysine N-methyltransferase
      K18826 CAMKMT; calmodulin-lysine N-methyltransferase [EC:2.1.1.60]
    2.1.1.61 tRNA 5-(aminomethyl)-2-thiouridylate-methyltransferase
      K15461 mnmC; tRNA 5-methylaminomethyl-2-thiouridine biosynthesis bifunctional protein [EC:2.1.1.61 1.5.-.-]
      K29205 mnmM; tRNA 5-(aminomethyl)-2-thiouridylate-methyltransferase [EC:2.1.1.61]
    2.1.1.62 mRNA (2'-O-methyladenosine-N6-)-methyltransferase
      K17584 PCIF1; mRNA (2'-O-methyladenosine-N6-)-methyltransferase [EC:2.1.1.62]
    2.1.1.63 methylated-DNA---[protein]-cysteine S-methyltransferase
      K00567 ogt, MGMT; methylated-DNA-[protein]-cysteine S-methyltransferase [EC:2.1.1.63]
      K10778 ada; AraC family transcriptional regulator, regulatory protein of adaptative response / methylated-DNA-[protein]-cysteine methyltransferase [EC:2.1.1.63]
      K13531 adaB; methylated-DNA-[protein]-cysteine S-methyltransferase [EC:2.1.1.63]
    2.1.1.64 3-demethylubiquinol 3-O-methyltransferase
      K00568 ubiG; 2-polyprenyl-6-hydroxyphenyl methylase / 3-demethylubiquinone-9 3-methyltransferase [EC:2.1.1.222 2.1.1.64]
      K00591 COQ3; polyprenyldihydroxybenzoate methyltransferase / 3-demethylubiquinol 3-O-methyltransferase [EC:2.1.1.114 2.1.1.64]
    2.1.1.65 licodione 2'-O-methyltransferase
    2.1.1.67 thiopurine S-methyltransferase
      K00569 TPMT, tpmT; thiopurine S-methyltransferase [EC:2.1.1.67]
    2.1.1.68 caffeate O-methyltransferase
      K13066 COMT; caffeic acid 3-O-methyltransferase / acetylserotonin O-methyltransferase / flavone 3'-O-methyltransferase [EC:2.1.1.68 2.1.1.4 2.1.1.42]
    2.1.1.69 5-hydroxyfuranocoumarin 5-O-methyltransferase
      K21550 BMT; 5-hydroxyfuranocoumarin 5-O-methyltransferase [EC:2.1.1.69]
    2.1.1.70 8-hydroxyfuranocoumarin 8-O-methyltransferase
    2.1.1.71 phosphatidyl-N-methylethanolamine N-methyltransferase
      K00550 PLMT; phosphatidyl-N-methylethanolamine N-methyltransferase [EC:2.1.1.71]
      K00551 PEMT; phosphatidylethanolamine/phosphatidyl-N-methylethanolamine N-methyltransferase [EC:2.1.1.17 2.1.1.71]
      K00570 pmtA; phosphatidylethanolamine/phosphatidyl-N-methylethanolamine N-methyltransferase [EC:2.1.1.17 2.1.1.71]
    2.1.1.72 site-specific DNA-methyltransferase (adenine-specific)
      K00571 E2.1.1.72; site-specific DNA-methyltransferase (adenine-specific) [EC:2.1.1.72]
      K03427 hsdM; type I restriction enzyme M protein [EC:2.1.1.72]
      K06223 dam; DNA adenine methylase [EC:2.1.1.72]
      K07316 mod; adenine-specific DNA-methyltransferase [EC:2.1.1.72]
      K07317 K07317; adenine-specific DNA-methyltransferase [EC:2.1.1.72]
      K07318 K07318; adenine-specific DNA-methyltransferase [EC:2.1.1.72]
      K07319 yhdJ; adenine-specific DNA-methyltransferase [EC:2.1.1.72]
      K13581 ccrM; modification methylase [EC:2.1.1.72]
      K24174 METTL4; N(6)-adenine-specific DNA methyltransferase [EC:2.1.1.72]
      K26414 DAM; Straboviridae DNA adenine methylase [EC:2.1.1.72]
      K27990 CVIAIIM; Phycodnaviridae type II methyltransferase M.CviAII [EC:2.1.1.72]
    2.1.1.74 methylenetetrahydrofolate---tRNA-(uracil54-C5)-methyltransferase [NAD(P)H-oxidizing]
      K04094 trmFO, gid; methylenetetrahydrofolate--tRNA-(uracil-5-)-methyltransferase [EC:2.1.1.74]
    2.1.1.75 apigenin 4'-O-methyltransferase
    2.1.1.76 quercetin 3-O-methyltransferase
    2.1.1.77 protein-L-isoaspartate(D-aspartate) O-methyltransferase
      K00573 E2.1.1.77, pcm; protein-L-isoaspartate(D-aspartate) O-methyltransferase [EC:2.1.1.77]
    2.1.1.78 isoorientin 3'-O-methyltransferase
    2.1.1.79 cyclopropane-fatty-acyl-phospholipid synthase
      K00574 cfa; cyclopropane-fatty-acyl-phospholipid synthase [EC:2.1.1.79]
    2.1.1.80 protein-glutamate O-methyltransferase
      K00575 cheR; chemotaxis protein methyltransferase CheR [EC:2.1.1.80]
      K13924 cheBR; two-component system, chemotaxis family, CheB/CheR fusion protein [EC:2.1.1.80 3.1.1.61]
    2.1.1.82 3-methylquercetin 7-O-methyltransferase
    2.1.1.83 3,7-dimethylquercetin 4'-O-methyltransferase
    2.1.1.84 methylquercetagetin 6-O-methyltransferase
    2.1.1.85 protein-histidine N-methyltransferase
      K18803 HPM1; protein-histidine N-methyltransferase [EC:2.1.1.85]
      K19199 SETD3; protein-histidine N-methyltransferase [EC:2.1.1.85]
      K28673 NHMT; protein-histidine N-methyltransferase [EC:2.1.1.85]
      K28785 METTL18; protein-histidine N-methyltransferase [EC:2.1.1.85]
    2.1.1.87 pyridine N-methyltransferase
    2.1.1.88 8-hydroxyquercetin 8-O-methyltransferase
    2.1.1.89 tetrahydrocolumbamine 2-O-methyltransferase
    2.1.1.90 methanol---corrinoid protein Co-methyltransferase
      K04480 mtaB; methanol---5-hydroxybenzimidazolylcobamide Co-methyltransferase [EC:2.1.1.90]
    2.1.1.91 isobutyraldoxime O-methyltransferase
    2.1.1.94 tabersonine 16-O-methyltransferase
      K21895 16OMT; tabersonine 16-O-methyltransferase [EC:2.1.1.94]
    2.1.1.95 tocopherol C-methyltransferase
      K05928 E2.1.1.95; tocopherol O-methyltransferase [EC:2.1.1.95]
    2.1.1.96 thioether S-methyltransferase
      K00562 INMT, TEMT; methyltransferase [EC:2.1.1.49 2.1.1.96]
    2.1.1.97 3-hydroxyanthranilate 4-C-methyltransferase
    2.1.1.98 diphthine synthase
      K20215 dph5; diphthine synthase [EC:2.1.1.98]
    2.1.1.99 3-hydroxy-16-methoxy-2,3-dihydrotabersonine N-methyltransferase
      K21896 NMT; 3-hydroxy-16-methoxy-2,3-dihydrotabersonine N-methyltransferase [EC:2.1.1.99]
    2.1.1.100 protein-S-isoprenylcysteine O-methyltransferase
      K00587 ICMT, STE14; protein-S-isoprenylcysteine O-methyltransferase [EC:2.1.1.100]
    2.1.1.101 macrocin O-methyltransferase
      K15996 tylF; macrocin O-methyltransferase [EC:2.1.1.101]
    2.1.1.102 demethylmacrocin O-methyltransferase
      K15995 tylE; demethylmacrocin O-methyltransferase [EC:2.1.1.102]
    2.1.1.103 phosphoethanolamine N-methyltransferase
      K05929 E2.1.1.103, NMT; phosphoethanolamine N-methyltransferase [EC:2.1.1.103]
    2.1.1.104 caffeoyl-CoA O-methyltransferase
      K00588 E2.1.1.104; caffeoyl-CoA O-methyltransferase [EC:2.1.1.104]
    2.1.1.105 N-benzoyl-4-hydroxyanthranilate 4-O-methyltransferase
    2.1.1.106 tryptophan 2-C-methyltransferase
      K21551 tsrM; tryptophan 2-C-methyltransferase [EC:2.1.1.106]
    2.1.1.107 uroporphyrinogen-III C-methyltransferase
      K00589 MET1; uroporphyrin-III C-methyltransferase [EC:2.1.1.107]
      K02302 cysG; uroporphyrin-III C-methyltransferase / precorrin-2 dehydrogenase / sirohydrochlorin ferrochelatase [EC:2.1.1.107 1.3.1.76 4.99.1.4]
      K02303 cobA; uroporphyrin-III C-methyltransferase [EC:2.1.1.107]
      K02496 hemX; uroporphyrin-III C-methyltransferase [EC:2.1.1.107]
      K13542 cobA-hemD; uroporphyrinogen III methyltransferase / synthase [EC:2.1.1.107 4.2.1.75]
      K13543 hemDX; uroporphyrinogen III methyltransferase / synthase [EC:2.1.1.107 4.2.1.75]
    2.1.1.108 6-hydroxymellein O-methyltransferase
    2.1.1.109 demethylsterigmatocystin 6-O-methyltransferase
      K17649 OMTB, dmtA; demethylsterigmatocystin 6-O-methyltransferase [EC:2.1.1.109]
    2.1.1.110 sterigmatocystin 8-O-methyltransferase
      K17650 OMTA; sterigmatocystin 8-O-methyltransferase [EC:2.1.1.110]
    2.1.1.111 anthranilate N-methyltransferase
      K12643 ANMT; anthranilate N-methyltransferase [EC:2.1.1.111]
    2.1.1.112 glucuronoxylan 4-O-methyltransferase
      K18801 GXM; glucuronoxylan 4-O-methyltransferase [EC:2.1.1.112]
    2.1.1.113 site-specific DNA-methyltransferase (cytosine-N4-specific)
      K00590 E2.1.1.113; site-specific DNA-methyltransferase (cytosine-N4-specific) [EC:2.1.1.113]
    2.1.1.114 polyprenyldihydroxybenzoate methyltransferase
      K00591 COQ3; polyprenyldihydroxybenzoate methyltransferase / 3-demethylubiquinol 3-O-methyltransferase [EC:2.1.1.114 2.1.1.64]
    2.1.1.115 (RS)-1-benzyl-1,2,3,4-tetrahydroisoquinoline N-methyltransferase
      K13384 CNMT; (RS)-1-benzyl-1,2,3,4-tetrahydroisoquinoline N-methyltransferase [EC:2.1.1.115 2.1.1.140]
    2.1.1.116 3'-hydroxy-N-methyl-(S)-coclaurine 4'-O-methyltransferase
      K13386 E2.1.1.116; 3'-hydroxy-N-methyl-(S)-coclaurine 4'-O-methyltransferase [EC:2.1.1.116]
    2.1.1.117 (S)-scoulerine 9-O-methyltransferase
      K13397 SMT; (S)-scoulerine 9-O-methyltransferase [EC:2.1.1.117]
    2.1.1.118 columbamine O-methyltransferase
      K13398 E2.1.1.118; columbamine O-methyltransferase [EC:2.1.1.118]
    2.1.1.119 10-hydroxydihydrosanguinarine 10-O-methyltransferase
    2.1.1.120 12-hydroxydihydrochelirubine 12-O-methyltransferase
    2.1.1.121 6-O-methylnorlaudanosoline 5'-O-methyltransferase
    2.1.1.122 (S)-tetrahydroprotoberberine N-methyltransferase
      K13396 E2.1.1.122; (S)-tetrahydroprotoberberine N-methyltransferase [EC:2.1.1.122]
    2.1.1.123 [cytochrome-c]-methionine S-methyltransferase
    2.1.1.127 [ribulose-bisphosphate carboxylase]-lysine N-methyltransferase
      K00592 RBCMT; [ribulose-bisphosphate carboxylase]/[fructose-bisphosphate aldolase]-lysine N-methyltransferase [EC:2.1.1.127 2.1.1.259]
    2.1.1.128 (RS)-norcoclaurine 6-O-methyltransferase
      K13383 E2.1.1.128; (RS)-norcoclaurine 6-O-methyltransferase [EC:2.1.1.128]
    2.1.1.129 inositol 4-methyltransferase
      K21549 IMT1; inositol 4-methyltransferase [EC:2.1.1.129]
    2.1.1.130 precorrin-2 C20-methyltransferase
      K03394 cobI-cbiL; precorrin-2/cobalt-factor-2 C20-methyltransferase [EC:2.1.1.130 2.1.1.151]
      K13540 cobIJ; precorrin-2 C20-methyltransferase / precorrin-3B C17-methyltransferase [EC:2.1.1.130 2.1.1.131]
    2.1.1.131 precorrin-3B C17-methyltransferase
      K05934 cobJ, cbiH; precorrin-3B C17-methyltransferase / cobalt-factor III methyltransferase [EC:2.1.1.131 2.1.1.272]
      K13540 cobIJ; precorrin-2 C20-methyltransferase / precorrin-3B C17-methyltransferase [EC:2.1.1.130 2.1.1.131]
      K13541 cbiGH-cobJ; cobalt-precorrin 5A hydrolase / cobalt-factor III methyltransferase / precorrin-3B C17-methyltransferase [EC:3.7.1.12 2.1.1.272 2.1.1.131]
    2.1.1.132 precorrin-6B C5,15-methyltransferase (decarboxylating)
      K00595 cobL-cbiET; precorrin-6B C5,15-methyltransferase / cobalt-precorrin-6B C5,C15-methyltransferase [EC:2.1.1.132 2.1.1.289 2.1.1.196]
    2.1.1.133 precorrin-4 C11-methyltransferase
      K05936 cobM, cbiF; precorrin-4/cobalt-precorrin-4 C11-methyltransferase [EC:2.1.1.133 2.1.1.271]
    2.1.1.136 chlorophenol O-methyltransferase
      K28796 CMT1; chlorophenol O-methyltransferase [EC:2.1.1.136]
    2.1.1.137 arsenite methyltransferase
      K07755 AS3MT; arsenite methyltransferase [EC:2.1.1.137]
    2.1.1.139 3'-demethylstaurosporine O-methyltransferase
      K20082 staMB; O-methyltransferase StaMB [EC:2.1.1.139]
    2.1.1.140 (S)-coclaurine-N-methyltransferase
      K13384 CNMT; (RS)-1-benzyl-1,2,3,4-tetrahydroisoquinoline N-methyltransferase [EC:2.1.1.115 2.1.1.140]
    2.1.1.141 jasmonate O-methyltransferase
      K08241 E2.1.1.141; jasmonate O-methyltransferase [EC:2.1.1.141]
    2.1.1.142 cycloartenol 24-C-methyltransferase
    2.1.1.143 24-methylenesterol C-methyltransferase
      K08242 E2.1.1.143; 24-methylenesterol C-methyltransferase [EC:2.1.1.143]
    2.1.1.144 trans-aconitate 2-methyltransferase
      K00598 tam; trans-aconitate 2-methyltransferase [EC:2.1.1.144]
    2.1.1.145 trans-aconitate 3-methyltransferase
      K22438 TMT1; trans-aconitate 3-methyltransferase [EC:2.1.1.145]
    2.1.1.146 (iso)eugenol O-methyltransferase
      K17057 IEMT1; (iso)eugenol O-methyltransferase [EC:2.1.1.146]
      K17058 EOMT1, CVOMT1; eugenol/chavicol O-methyltransferase [EC:2.1.1.146]
    2.1.1.147 corydaline synthase
    2.1.1.148 thymidylate synthase (FAD)
      K03465 thyX, thy1; thymidylate synthase (FAD) [EC:2.1.1.148]
    2.1.1.150 isoflavone 7-O-methyltransferase
      K13262 7-IOMT; isoflavone-7-O-methyltransferase [EC:2.1.1.150]
    2.1.1.151 cobalt-factor II C20-methyltransferase
      K03394 cobI-cbiL; precorrin-2/cobalt-factor-2 C20-methyltransferase [EC:2.1.1.130 2.1.1.151]
    2.1.1.152 precorrin-6A synthase (deacetylating)
      K02228 cobF; precorrin-6A synthase [EC:2.1.1.152]
    2.1.1.153 vitexin 2''-O-rhamnoside 7-O-methyltransferase
    2.1.1.154 isoliquiritigenin 2'-O-methyltransferase
      K21553 CHMT; isoliquiritigenin 2'-O-methyltransferase [EC:2.1.1.154]
    2.1.1.155 kaempferol 4'-O-methyltransferase
    2.1.1.156 glycine/sarcosine N-methyltransferase
      K18896 gsmt; glycine/sarcosine N-methyltransferase [EC:2.1.1.156]
      K24071 gsmt-sdmt; glycine/sarcosine/dimethylglycine N-methyltransferase [EC:2.1.1.156 2.1.1.157]
    2.1.1.157 sarcosine/dimethylglycine N-methyltransferase
      K18897 sdmt; sarcosine/dimethylglycine N-methyltransferase [EC:2.1.1.157]
      K24071 gsmt-sdmt; glycine/sarcosine/dimethylglycine N-methyltransferase [EC:2.1.1.156 2.1.1.157]
    2.1.1.158 7-methylxanthosine synthase
      K12729 XMT; 7-methylxanthosine synthase [EC:2.1.1.158]
    2.1.1.159 theobromine synthase
      K12730 MXMT; theobromine synthase [EC:2.1.1.159]
    2.1.1.160 caffeine synthase
      K12731 DXMT; caffeine synthase [EC:2.1.1.160]
    2.1.1.161 dimethylglycine N-methyltransferase
      K13042 bsmB; dimethylglycine N-methyltransferase [EC:2.1.1.161]
    2.1.1.162 glycine/sarcosine/dimethylglycine N-methyltransferase
    2.1.1.163 demethylmenaquinone methyltransferase
      K03183 ubiE; demethylmenaquinone methyltransferase / 2-methoxy-6-polyprenyl-1,4-benzoquinol methylase [EC:2.1.1.163 2.1.1.201]
    2.1.1.164 demethylrebeccamycin-D-glucose O-methyltransferase
      K19889 rebM; demethylrebeccamycin-D-glucose O-methyltransferase [EC:2.1.1.164]
    2.1.1.165 methyl halide transferase
      K21552 HOL; methyl halide transferase [EC:2.1.1.165]
    2.1.1.166 23S rRNA (uridine2552-2'-O)-methyltransferase
      K02427 rlmE, rrmJ, ftsJ; 23S rRNA (uridine2552-2'-O)-methyltransferase [EC:2.1.1.166]
    2.1.1.167 27S pre-rRNA (guanosine2922-2'-O)-methyltransferase
    2.1.1.168 21S rRNA (uridine2791-2'-O)-methyltransferase
      K15508 MRM2; 21S rRNA (uridine2791-2'-O)-methyltransferase [EC:2.1.1.168]
    2.1.1.169 tricetin 3',4',5'-O-trimethyltransferase
      K22439 OMT; tricetin 3',4',5'-O-trimethyltransferase [EC:2.1.1.169]
    2.1.1.170 16S rRNA (guanine527-N7)-methyltransferase
      K03501 gidB, rsmG; 16S rRNA (guanine527-N7)-methyltransferase [EC:2.1.1.170]
    2.1.1.171 16S rRNA (guanine966-N2)-methyltransferase
      K08316 rsmD; 16S rRNA (guanine966-N2)-methyltransferase [EC:2.1.1.171]
    2.1.1.172 16S rRNA (guanine1207-N2)-methyltransferase
      K00564 rsmC; 16S rRNA (guanine1207-N2)-methyltransferase [EC:2.1.1.172]
    2.1.1.173 23S rRNA (guanine2445-N2)-methyltransferase
      K12297 rlmKL; 23S rRNA (guanine2069-N7)-methyltransferase / 23S rRNA (guanine2445-N2)-methyltransferase [EC:2.1.1.264 2.1.1.173]
      K25137 rlmL; 23S rRNA (guanine2445-N2)-methyltransferase [EC:2.1.1.173]
    2.1.1.174 23S rRNA (guanine1835-N2)-methyltransferase
      K11391 rlmG; 23S rRNA (guanine1835-N2)-methyltransferase [EC:2.1.1.174]
    2.1.1.175 tricin synthase
      K18883 ROMT; tricin synthase [EC:2.1.1.175]
    2.1.1.176 16S rRNA (cytosine967-C5)-methyltransferase
      K03500 rsmB, sun; 16S rRNA (cytosine967-C5)-methyltransferase [EC:2.1.1.176]
    2.1.1.177 23S rRNA (pseudouridine1915-N3)-methyltransferase
      K00783 rlmH; 23S rRNA (pseudouridine1915-N3)-methyltransferase [EC:2.1.1.177]
    2.1.1.178 16S rRNA (cytosine1407-C5)-methyltransferase
      K11392 rsmF; 16S rRNA (cytosine1407-C5)-methyltransferase [EC:2.1.1.178]
    2.1.1.179 16S rRNA (guanine1405-N7)-methyltransferase
      K18845 rmt, armA; 16S rRNA (guanine(1405)-N(7))-methyltransferase [EC:2.1.1.179]
    2.1.1.180 16S rRNA (adenine1408-N1)-methyltransferase
      K18846 npmA; 16S rRNA (adenine(1408)-N(1))-methyltransferase [EC:2.1.1.180]
    2.1.1.181 23S rRNA (adenine1618-N6)-methyltransferase
      K06970 rlmF; 23S rRNA (adenine1618-N6)-methyltransferase [EC:2.1.1.181]
    2.1.1.182 16S rRNA (adenine1518-N6/adenine1519-N6)-dimethyltransferase
      K02528 ksgA; 16S rRNA (adenine1518-N6/adenine1519-N6)-dimethyltransferase [EC:2.1.1.182]
    2.1.1.183 18S rRNA (adenine1779-N6/adenine1780-N6)-dimethyltransferase
      K14191 DIM1; 18S rRNA (adenine1779-N6/adenine1780-N6)-dimethyltransferase [EC:2.1.1.183]
    2.1.1.184 23S rRNA (adenine2085-N6)-dimethyltransferase
      K00561 ermC, ermA; 23S rRNA (adenine-N6)-dimethyltransferase [EC:2.1.1.184]
    2.1.1.185 23S rRNA (guanosine2251-2'-O)-methyltransferase
      K03218 rlmB; 23S rRNA (guanosine2251-2'-O)-methyltransferase [EC:2.1.1.185]
    2.1.1.186 23S rRNA (cytidine2498-2'-O)-methyltransferase
      K06968 rlmM; 23S rRNA (cytidine2498-2'-O)-methyltransferase [EC:2.1.1.186]
    2.1.1.187 23S rRNA (guanine745-N1)-methyltransferase
      K00563 rlmA1; 23S rRNA (guanine745-N1)-methyltransferase [EC:2.1.1.187]
    2.1.1.188 23S rRNA (guanine748-N1)-methyltransferase
      K14336 rlmA2; 23S rRNA (guanine748-N1)-methyltransferase [EC:2.1.1.188]
    2.1.1.189 23S rRNA (uracil747-C5)-methyltransferase
      K03212 rumB; 23S rRNA (uracil747-C5)-methyltransferase [EC:2.1.1.189]
    2.1.1.190 23S rRNA (uracil1939-C5)-methyltransferase
      K03215 rumA; 23S rRNA (uracil1939-C5)-methyltransferase [EC:2.1.1.190]
    2.1.1.191 23S rRNA (cytosine1962-C5)-methyltransferase
      K06969 rlmI; 23S rRNA (cytosine1962-C5)-methyltransferase [EC:2.1.1.191]
    2.1.1.192 23S rRNA (adenine2503-C2)-methyltransferase
      K06941 rlmN; 23S rRNA (adenine2503-C2)-methyltransferase [EC:2.1.1.192]
    2.1.1.193 16S rRNA (uracil1498-N3)-methyltransferase
      K09761 rsmE; 16S rRNA (uracil1498-N3)-methyltransferase [EC:2.1.1.193]
    2.1.1.195 cobalt-precorrin-5B (C1)-methyltransferase
      K02188 cbiD; cobalt-precorrin-5B (C1)-methyltransferase [EC:2.1.1.195]
    2.1.1.196 cobalt-precorrin-6B (C15)-methyltransferase [decarboxylating]
      K00595 cobL-cbiET; precorrin-6B C5,15-methyltransferase / cobalt-precorrin-6B C5,C15-methyltransferase [EC:2.1.1.132 2.1.1.289 2.1.1.196]
      K02191 cbiT; cobalt-precorrin-6B (C15)-methyltransferase [EC:2.1.1.196]
    2.1.1.197 malonyl-[acyl-carrier protein] O-methyltransferase
      K02169 bioC; malonyl-CoA O-methyltransferase [EC:2.1.1.197]
    2.1.1.198 16S rRNA (cytidine1402-2'-O)-methyltransferase
      K07056 rsmI; 16S rRNA (cytidine1402-2'-O)-methyltransferase [EC:2.1.1.198]
    2.1.1.199 16S rRNA (cytosine1402-N4)-methyltransferase
      K03438 mraW, rsmH; 16S rRNA (cytosine1402-N4)-methyltransferase [EC:2.1.1.199]
    2.1.1.200 tRNA (cytidine32/uridine32-2'-O)-methyltransferase
      K15396 trmJ; tRNA (cytidine32/uridine32-2'-O)-methyltransferase [EC:2.1.1.200]
    2.1.1.201 2-methoxy-6-polyprenyl-1,4-benzoquinol methylase
      K03183 ubiE; demethylmenaquinone methyltransferase / 2-methoxy-6-polyprenyl-1,4-benzoquinol methylase [EC:2.1.1.163 2.1.1.201]
      K06127 COQ5; 2-methoxy-6-polyprenyl-1,4-benzoquinol methylase [EC:2.1.1.201]
    2.1.1.202 multisite-specific tRNA:(cytosine-C5)-methyltransferase
      K15334 NCL1, TRM4; multisite-specific tRNA:(cytosine-C5)-methyltransferase [EC:2.1.1.202]
    2.1.1.203 tRNA (cytosine34-C5)-methyltransferase
      K15335 NSUN2, TRM4; tRNA (cytosine34-C5)-methyltransferase [EC:2.1.1.203]
    2.1.1.204 tRNA (cytosine38-C5)-methyltransferase
      K15336 TRDMT1, DNMT2; tRNA (cytosine38-C5)-methyltransferase [EC:2.1.1.204]
    2.1.1.205 tRNA (cytidine32/guanosine34-2'-O)-methyltransferase
      K14864 FTSJ1, TRM7; tRNA (cytidine32/guanosine34-2'-O)-methyltransferase [EC:2.1.1.205]
    2.1.1.206 tRNA (cytidine56-2'-O)-methyltransferase
      K07254 atrm56; tRNA (cytidine56-2'-O)-methyltransferase [EC:2.1.1.206]
    2.1.1.207 tRNA (cytidine34-2'-O)-methyltransferase
      K03216 trmL, cspR; tRNA (cytidine/uridine-2'-O-)-methyltransferase [EC:2.1.1.207]
    2.1.1.208 23S rRNA (uridine2479-2'-O)-methyltransferase
      K21514 aviRb; 23S rRNA (uridine2479-2'-O)-methyltransferase [EC:2.1.1.208]
    2.1.1.209 23S rRNA (guanine2535-N1)-methyltransferase
      K21515 aviRa; 23S rRNA (guanine2535-N1)-methyltransferase [EC:2.1.1.209]
    2.1.1.210 demethylspheroidene O-methyltransferase
      K09846 crtF; demethylspheroidene O-methyltransferase [EC:2.1.1.210]
    2.1.1.211 tRNASer (uridine44-2'-O)-methyltransferase
      K15447 TRM44, METTL19; tRNASer (uridine44-2'-O)-methyltransferase [EC:2.1.1.211]
    2.1.1.212 2,7,4'-trihydroxyisoflavanone 4'-O-methyltransferase
      K13259 HI4OMT; 2,7,4'-trihydroxyisoflavanone 4'-O-methyltransferase / isoflavone 4'-O-methyltransferase [EC:2.1.1.212 2.1.1.46]
    2.1.1.213 tRNA (guanine10-N2)-dimethyltransferase
      K07446 trm-G10; tRNA (guanine10-N2)-dimethyltransferase [EC:2.1.1.213]
    2.1.1.214 tRNA (guanine10-N2)-methyltransferase
      K15430 TRM11, TRMT11; tRNA (guanine10-N2)-methyltransferase [EC:2.1.1.214]
    2.1.1.215 tRNA (guanine26-N2/guanine27-N2)-dimethyltransferase
      K00555 TRMT1, trm1; tRNA (guanine26-N2/guanine27-N2)-dimethyltransferase [EC:2.1.1.215 2.1.1.216]
    2.1.1.216 tRNA (guanine26-N2)-dimethyltransferase
      K00555 TRMT1, trm1; tRNA (guanine26-N2/guanine27-N2)-dimethyltransferase [EC:2.1.1.215 2.1.1.216]
    2.1.1.217 tRNA (adenine22-N1)-methyltransferase
      K06967 trmK; tRNA (adenine22-N1)-methyltransferase [EC:2.1.1.217]
    2.1.1.218 tRNA (adenine9-N1)-methyltransferase
      K15566 trm10; tRNA (adenine9-N1/guanine9-N1)-methyltransferase [EC:2.1.1.218 2.1.1.221]
    2.1.1.219 tRNA (adenine57-N1/adenine58-N1)-methyltransferase
      K07442 TRM61, GCD14; tRNA (adenine57-N1/adenine58-N1)-methyltransferase catalytic subunit [EC:2.1.1.219 2.1.1.220]
    2.1.1.220 tRNA (adenine58-N1)-methyltransferase
      K07442 TRM61, GCD14; tRNA (adenine57-N1/adenine58-N1)-methyltransferase catalytic subunit [EC:2.1.1.219 2.1.1.220]
    2.1.1.221 tRNA (guanine9-N1)-methyltransferase
      K15445 TRMT10, TRM10, RG9MTD; tRNA (guanine9-N1)-methyltransferase [EC:2.1.1.221]
      K15566 trm10; tRNA (adenine9-N1/guanine9-N1)-methyltransferase [EC:2.1.1.218 2.1.1.221]
    2.1.1.222 2-polyprenyl-6-hydroxyphenol methylase
      K00568 ubiG; 2-polyprenyl-6-hydroxyphenyl methylase / 3-demethylubiquinone-9 3-methyltransferase [EC:2.1.1.222 2.1.1.64]
    2.1.1.223 tRNA1Val (adenine37-N6)-methyltransferase
      K15460 yfiC, trmX; tRNA1Val (adenine37-N6)-methyltransferase [EC:2.1.1.223]
    2.1.1.224 23S rRNA (adenine2503-C8)-methyltransferase
      K15632 cfr; 23S rRNA (adenine-C8)-methyltransferase [EC:2.1.1.224]
    2.1.1.225 tRNA:m4X modification enzyme
      K15446 TRM13, CCDC76; tRNA:m4X modification enzyme [EC:2.1.1.225]
    2.1.1.226 23S rRNA (cytidine1920-2'-O)-methyltransferase
      K06442 tlyA; 23S rRNA (cytidine1920-2'-O)/16S rRNA (cytidine1409-2'-O)-methyltransferase [EC:2.1.1.226 2.1.1.227]
    2.1.1.227 16S rRNA (cytidine1409-2'-O)-methyltransferase
      K06442 tlyA; 23S rRNA (cytidine1920-2'-O)/16S rRNA (cytidine1409-2'-O)-methyltransferase [EC:2.1.1.226 2.1.1.227]
    2.1.1.228 tRNA (guanine37-N1)-methyltransferase
      K00554 trmD; tRNA (guanine37-N1)-methyltransferase [EC:2.1.1.228]
      K15429 TRM5, TRMT5; tRNA (guanine37-N1)-methyltransferase [EC:2.1.1.228]
    2.1.1.229 tRNA (carboxymethyluridine34-5-O)-methyltransferase
      K10770 ALKBH8, TRM9; alkylated DNA repair protein alkB homolog 8 [EC:1.14.11.- 2.1.1.229]
      K15444 TRM9; tRNA (uracil-5-)-methyltransferase TRM9 [EC:2.1.1.229]
    2.1.1.230 23S rRNA (adenosine1067-2'-O)-methyltransferase
      K05926 nhs; 23S rRNA (adenosine1067-2'-O)-methyltransferase [EC:2.1.1.230]
    2.1.1.231 flavonoid 4'-O-methyltransferase
      K23053 SOMT-2; flavonoid 4'-O-methyltransferase [EC:2.1.1.231]
    2.1.1.232 naringenin 7-O-methyltransferase
      K22440 NOMT; naringenin 7-O-methyltransferase [EC:2.1.1.232]
    2.1.1.233 [phosphatase 2A protein]-leucine-carboxy methyltransferase
      K18203 LCMT1; [phosphatase 2A protein]-leucine-carboxy methyltransferase [EC:2.1.1.233]
    2.1.1.234 dTDP-3-amino-3,4,6-trideoxy-alpha-D-glucopyranose N,N-dimethyltransferase
      K13311 desVI, eryCVI; dTDP-3-amino-3,4,6-trideoxy-alpha-D-glucopyranose N,N-dimethyltransferase [EC:2.1.1.234]
      K13326 megDIII; dTDP-3-amino-2,3,6-trideoxy-4-keto-D-glucose/dTDP-3-amino-3,4,6-trideoxy-alpha-D-glucopyranose N,N-dimethyltransferase [EC:2.1.1.- 2.1.1.234]
    2.1.1.235 dTDP-3-amino-3,6-dideoxy-alpha-D-glucopyranose N,N-dimethyltransferase
      K13307 tylMI; dTDP-3-amino-3,6-dideoxy-alpha-D-glucopyranose N,N-dimethyltransferase [EC:2.1.1.235]
    2.1.1.236 dTDP-3-amino-3,6-dideoxy-alpha-D-galactopyranose N,N-dimethyltransferase
      K20682 ravNMT; dTDP-3-amino-3,6-dideoxy-alpha-D-galactopyranose N,N-dimethyltransferase [EC:2.1.1.236]
    2.1.1.237 mycinamicin III 3''-O-methyltransferase
      K21539 mycF; mycinamicin III 3''-O-methyltransferase [EC:2.1.1.237]
    2.1.1.238 mycinamicin VI 2''-O-methyltransferase
      K21540 mycE; mycinamicin VI 2''-O-methyltransferase [EC:2.1.1.238]
    2.1.1.239 L-olivosyl-oleandolide 3-O-methyltransferase
      K13320 oleY; L-olivosyl-oleandolide 3-O-methyltransferase [EC:2.1.1.239]
    2.1.1.240 trans-resveratrol di-O-methyltransferase
      K16040 ROMT; trans-resveratrol di-O-methyltransferase [EC:2.1.1.240]
    2.1.1.241 2,4,7-trihydroxy-1,4-benzoxazin-3-one-glucoside 7-O-methyltransferase
      K13230 BX7; 2,4,7-trihydroxy-1,4-benzoxazin-3-one-glucoside 7-O-methyltransferase [EC:2.1.1.241]
    2.1.1.242 16S rRNA (guanine1516-N2)-methyltransferase
      K15984 rsmJ; 16S rRNA (guanine1516-N2)-methyltransferase [EC:2.1.1.242]
    2.1.1.243 5-guanidino-2-oxopentanoate (3R)-methyltransferase
      K16215 mrsA; 2-ketoarginine methyltransferase [EC:2.1.1.243]
    2.1.1.244 protein N-terminal methyltransferase
      K16219 NTMT1, METTL11A, NTM1; protein N-terminal methyltransferase [EC:2.1.1.244]
    2.1.1.245 5-methyltetrahydrosarcinapterin---corrinoid/iron-sulfur protein Co-methyltransferase
      K00194 cdhD, acsD; acetyl-CoA decarbonylase/synthase, CODH/ACS complex subunit delta [EC:2.1.1.245]
      K00197 cdhE, acsC; acetyl-CoA decarbonylase/synthase, CODH/ACS complex subunit gamma [EC:2.1.1.245]
    2.1.1.246 [methyl-Co(III) methanol-specific corrinoid protein]---coenzyme M methyltransferase
      K14080 mtaA; [methyl-Co(III) methanol/glycine betaine-specific corrinoid protein]:coenzyme M methyltransferase [EC:2.1.1.246 2.1.1.377]
    2.1.1.247 [methyl-Co(III) methylamine-specific corrinoid protein]---coenzyme M methyltransferase
      K14082 mtbA; [methyl-Co(III) methylamine-specific corrinoid protein]:coenzyme M methyltransferase [EC:2.1.1.247]
    2.1.1.248 methylamine---corrinoid protein Co-methyltransferase
      K16176 mtmB; methylamine---corrinoid protein Co-methyltransferase [EC:2.1.1.248]
    2.1.1.249 dimethylamine---corrinoid protein Co-methyltransferase
      K16178 mtbB; dimethylamine---corrinoid protein Co-methyltransferase [EC:2.1.1.249]
    2.1.1.250 trimethylamine---corrinoid protein Co-methyltransferase
      K14083 mttB; trimethylamine---corrinoid protein Co-methyltransferase [EC:2.1.1.250]
    2.1.1.251 methylated-thiol---coenzyme M methyltransferase
      K16954 mtsA; methylthiol:coenzyme M methyltransferase [EC:2.1.1.251]
    2.1.1.252 tetramethylammonium---corrinoid protein Co-methyltransferase
    2.1.1.253 [methyl-Co(III) tetramethylammonium-specific corrinoid protein]---coenzyme M methyltransferase
    2.1.1.254 erythromycin 3''-O-methyltransferase
      K14369 eryG; erythromycin 3''-O-methyltransferase [EC:2.1.1.254]
    2.1.1.255 geranyl diphosphate 2-C-methyltransferase
      K16217 gppmt; geranyl diphosphate 2-C-methyltransferase [EC:2.1.1.255]
    2.1.1.256 tRNA (guanine6-N2)-methyltransferase
      K16318 trm14; tRNA (guanine6-N2)-methyltransferase [EC:2.1.1.256]
      K28362 THUMPD3; tRNA (guanine(6/7)-N(2))-methyltransferase [EC:2.1.1.256 2.1.1.-]
    2.1.1.257 tRNA (pseudouridine54-N1)-methyltransferase
      K16317 trmY; tRNA (pseudouridine54-N1)-methyltransferase [EC:2.1.1.257]
    2.1.1.258 5-methyltetrahydrofolate---corrinoid/iron-sulfur protein Co-methyltransferase
      K15023 acsE; 5-methyltetrahydrofolate corrinoid/iron sulfur protein methyltransferase [EC:2.1.1.258]
    2.1.1.259 [fructose-bisphosphate aldolase]-lysine N-methyltransferase
      K00592 RBCMT; [ribulose-bisphosphate carboxylase]/[fructose-bisphosphate aldolase]-lysine N-methyltransferase [EC:2.1.1.127 2.1.1.259]
    2.1.1.260 rRNA small subunit pseudouridine methyltransferase Nep1
      K14568 EMG1, NEP1; rRNA small subunit pseudouridine methyltransferase Nep1 [EC:2.1.1.260]
    2.1.1.261 4-dimethylallyltryptophan N-methyltransferase
      K18884 FGAMT; 4-dimethylallyltryptophan N-methyltransferase [EC:2.1.1.261]
    2.1.1.262 squalene methyltransferase
      K21541 TMT-1_2; squalene methyltransferase [EC:2.1.1.262]
    2.1.1.263 botryococcene C-methyltransferase
      K21542 TMT-3; botryococcene C-methyltransferase [EC:2.1.1.263]
    2.1.1.264 23S rRNA (guanine2069-N7)-methyltransferase
      K12297 rlmKL; 23S rRNA (guanine2069-N7)-methyltransferase / 23S rRNA (guanine2445-N2)-methyltransferase [EC:2.1.1.264 2.1.1.173]
      K25136 rlmK; 23S rRNA (guanine2069-N7)-methyltransferase [EC:2.1.1.264]
    2.1.1.265 tellurite methyltransferase
      K16868 tehB; tellurite methyltransferase [EC:2.1.1.265]
    2.1.1.266 23S rRNA (adenine2030-N6)-methyltransferase
      K07115 rlmJ; 23S rRNA (adenine2030-N6)-methyltransferase [EC:2.1.1.266]
    2.1.1.267 flavonoid 3',5'-methyltransferase
      K13272 AOMT, CROMT2; flavonoid O-methyltransferase [EC:2.1.1.267]
